Biotin metabolism in an organism that the file does not name
Subsystem of OptFlux repository model iBP722, a genome-scale metabolic model of an organism that the file does not name. It holds 2 reactions and 2 genes.
The model file names no subsystems; reactions are grouped by the subsystem or pathway that their identifiers have in BiGG, VMH, KEGG or MetaCyc, so a group may be only a fragment of its pathway.

reaction | equation | compartment | EC | gene rule | PMID
Biotin:apo-[acetyl-CoA:carbondioxide ligase (ADP-forming)] ligase (AMP-forming) | Apo-[acetyl-CoA:carbon-dioxide ligase (ADP-forming)] + Biotin + ATP => AMP + Diphosphate + [Acetyl-CoA:carbon-dioxide ligase (ADP-forming)] | cytosol | 6.3.4.15 | Asuc_0892 | -
pimelyl-[acyl-carrier protein]-methyl-ester:NADP+ oxidoreductase | NADPH + Enoylpimeloyl-[acp] methyl ester + H+ <=> NADP+ + Pimelyl-[acyl-carrier protein] methyl ester | cytosol | - | Asuc_1067 | -